Organism: Homo sapiens

Regulation collected from pathway and interaction resources:
- AR (Androgen receptor) regulates transcription of [this gene product] [HTRIdb; PMID 20610535]

Intercellular roles and location: cell surface, ecm, extracellular, intracellular, plasma membrane, plasma membrane transmembrane, transmembrane

Target: FRAS1
Identifier: Q86XX4
Protein name: Extracellular matrix organizing protein FRAS1